MNXR203546: reaction in the MetaNetX namespace

Reaction: AH2 + methylarsonous acid + O2 = A + methanol + arsenite
Not balanced or not checked.
Compounds:
- AH2 (MNXM1105763; chebi:17499), H4*, charge 0, SMILES [H][*]([H])([H])[H]
- methylarsonous acid (MNXM732490; chebi:17826), CH5AsO2, charge 0, SMILES [H]O[As](O[H])C([H])([H])[H]
- O2 (MNXM735438; chebi:15379), O2, charge 0, SMILES O=O
- A (MNXM35; chebi:13193), H4*, charge 0, SMILES [H][*]([H])([H])[H]
- methanol (MNXM729799; chebi:17790), CH4O, charge 0, SMILES [H]OC([H])([H])[H]
- arsenite (MNXM739272; chebi:29242), H2AsO3, charge -1, SMILES [H]O[As]([O-])O[H]

The same reaction in each source database:
- Rhea 82323: methylarsonous acid + AH2 + O2 = arsenite + methanol + A + H(+)
